EC 4.1.2.45: trans-o-hydroxybenzylidenepyruvate hydratase-aldolase (BRENDA)
Reaction: (3E)-4-(2-hydroxyphenyl)-2-oxobut-3-enoate + H2O = Salicylaldehyde + pyruvate
Class: Lyases > Carbon-carbon lyases > Aldehyde-lyases
Synonyms: 2'-hydroxybenzalpyruvate aldolase, fHBP HA A, fHBP HA B, nsaE, o-tHBPA hydratase-aldolase, tHBP-HA, tHBPA hydratase-aldolase, trans-o-hydroxybenzylidenepyruvate hydratase-aldolase
KEGG pathways: Microbial metabolism in diverse environments; Naphthalene degradation; Polycyclic aromatic hydrocarbon degradation
MetaCyc pathways: carbaryl degradation; naphthalene degradation (aerobic)

Protein in Pseudomonas putida: nahE (Q51947) [Eaton 1992, R. W. 1994]; nahE (Q51947) (expressed in Escherichia coli JM109, that carries the tHBPA hydratase-aldolase-encoding plasmid pRE701) [Eaton 2000]
Substrates and products in Pseudomonas putida: (E)-2'-hydroxybenzylidenepyruvate + O2 <=> salicylaldehyde + pyruvate (the equilibrium in this reaction favors cleavage) [Eaton 1992]; no activity with trans-benzylidenepyruvate, trans-o-methoxybenzylidenepyruvate or trans-o-hydroxycinnamate. The hydratase-aldolase catalyzes the condensation of pyruvate with several other aromatic aldehydes, including benzaldehyde, to give trans-benzylidenepyruvate. Since benzylidenepyruvate is not a substrate for the enzyme, the reaction is irreversible and can be carried out to completion by using relatively low concentrations of the substrates, benzaldehyde and pyruvate [Eaton 1992]; (3E)-4-(2-hydroxyphenyl)-2-oxobut-3-enoate + H2O <=> salicylaldehyde + pyruvate (i.e. 2'-hydroxybenzylidinepyruvate, i.e. 2'-hydroxybenzalpyruvate, i.e. trans-O-hydroxybenzylidenepyruvate) [Eaton 2000]; 1-hydroxy-2-naphthaldehyde + pyruvate -> (3E)-4-(1-hydroxynaphthalen-2-yl)-2-oxobut-3-enoate + H2O [Eaton 2000]; 1-methylindole-3-carboxaldehyde + pyruvate -> (3E)-4-(1-methyl-1H-indol-3-yl)-2-oxobut-3-enoate + H2O [Eaton 2000]; 1-naphthaldehyde + pyruvate -> (3E)-4-naphthalen-1-yl-2-oxobut-3-enoate + H2O [Eaton 2000]; 2,3-dihydroxybenzaldehyde + pyruvate -> (3E)-4-(2,3-dihydroxyphenyl)-2-oxobut-3-enoate + H2O [Eaton 2000]; 2-carboxybenzaldehyde + pyruvate -> (3E)-4-(2-carboxyphenyl)-2-oxobut-3-enoate + H2O [Eaton 2000]; 2-chlorobenzaldehyde + pyruvate -> (3E)-4-(2-chlorophenyl)-2-oxobut-3-enoate + H2O (in the reverse reaction (3E)-4-(2-chlorophenyl)-2-oxobut-3-enoate is cleaved at 1.6% the rate of (3E)-4-(2-hydroxyphenyl)-2-oxobut-3-enoate) [Eaton 2000]; 2-formylbenzenesulfonate + pyruvate -> (3E)-2-oxo-4-(2-sulfophenyl)but-3-enoate + H2O [Eaton 2000]; 2-furaldehyde + pyruvate -> (3E)-4-furan-2-yl-2-oxobut-3-enoate + H2O [Eaton 2000]; 2-hydroxy-1-naphthaldehyde + pyruvate -> (3E)-4-(2-hydroxynaphthalen-1-yl)-2-oxobut-3-enoate + H2O [Eaton 2000]; 2-hydroxy-5-nitrobenzaldehyde + pyruvate -> (3E)-4-(2-hydroxy-5-nitrophenyl)-2-oxobut-3-enoate + H2O [Eaton 2000]; 2-methoxybenzaldehyde + pyruvate -> (3E)-4-(2-methoxyphenyl)-2-oxobut-3-enoate + H2O (i.e. o-anisaldehyde) [Eaton 2000]; 2-naphthaldehyde + pyruvate -> (3E)-4-naphthalen-2-yl-2-oxobut-3-enoate + H2O [Eaton 2000]; 2-nitrobenzaldehyde + pyruvate -> (3E)-4-(2-nitrophenyl)-2-oxobut-3-enoate + H2O [Eaton 2000]; 2-pyridinecarboxaldehyde + pyruvate -> (3E)-2-oxo-4-pyridin-2-ylbut-3-enoate + H2O [Eaton 2000]; 2-quinolinecarboxaldehyde + pyruvate -> (3E)-2-oxo-4-quinolin-2-ylbut-3-enoate + H2O [Eaton 2000]
Substrates and products in Pseudomonas putida: 2-thiophenecarboxaldehyde + pyruvate -> (3E)-2-oxo-4-thiophen-2-ylbut-3-enoate + H2O [Eaton 2000]; 3-furaldehyde + pyruvate -> (3E)-4-furan-3-yl-2-oxobut-3-enoate + H2O [Eaton 2000]; 3-hydroxybenzaldehyde + pyruvate <=> (3E)-4-(3-hydroxyphenyl)-2-oxobut-3-enoate + H2O (in the reverse reaction (3E)-4-(3-hydroxyphenyl)-2-oxobut-3-enoate is cleaved at 75% the rate of (3E)-4-(2-hydroxyphenyl)-2-oxobut-3-enoate) [Eaton 2000]; 3-methoxysalicylaldehyde + pyruvate -> (3E)-4-(2-hydroxy-3-methoxyphenyl)-2-oxobut-3-enoate + H2O (i.e o-vanillin) [Eaton 2000]; 3-pyridinecarboxaldehyde + pyruvate -> (3E)-2-oxo-4-pyridin-3-ylbut-3-enoate + H2O [Eaton 2000]; 3-quinolinecarboxaldehyde + pyruvate -> (3E)-2-oxo-4-quinolin-3-ylbut-3-enoate + H2O [Eaton 2000]; 3-thiophenecarboxaldehyde + pyruvate -> (3E)-2-oxo-4-thiophen-3-ylbut-3-enoate + H2O [Eaton 2000]; 4-biphenylcarboxaldehyde + pyruvate -> (3E)-4-biphenyl-4-yl-2-oxobut-3-enoate + H2O [Eaton 2000]; 4-hydroxybenzaldehyde + pyruvate -> (3E)-4-(4-hydroxyphenyl)-2-oxobut-3-enoate + H2O (in the reverse reaction (3E)-4-(4-hydroxyphenyl)-2-oxobut-3-enoate is cleaved at less than 1% the rate of (3E)-4-(2-hydroxyphenyl)-2-oxobut-3-enoate) [Eaton 2000]; 4-isopropylbenzaldehyde + pyruvate -> (3E)-4-[4-(1-methylethyl)phenyl]-2-oxobut-3-enoate + H2O [Eaton 2000]; 4-quinolinecarboxaldehyde + pyruvate -> (3E)-2-oxo-4-quinolin-4-ylbut-3-enoate + H2O [Eaton 2000]; benzaldehyde + pyruvate => benzylidenepyruvate + H2O (the product benzylidenepyruvate is not a substrate in the reverse direction) [Eaton 2000]; crotonaldehyde + pyruvate -> (3E,5E)-2-oxohepta-3,5-dienoate + H2O [Eaton 2000]; cyclohexanecarboxaldehyde + pyruvate -> (3E)-4-cyclohexyl-2-oxobut-3-enoate + H2O [Eaton 2000]; indole-3-carboxaldehyde + pyruvate -> (3E)-4-(1H-indol-3-yl)-2-oxobut-3-enoate + H2O [Eaton 2000]; the enzyme catalyzes a reversible reaction in vitro (the reverse reaction being an aldol-condensation). It accepts a broad range of aldehydes and 4-substituted 2-keto-but-3-enoates as substrates. Acetophenone, 2'-hydroxyacetophenone, phenylacetaldehyde, and trans-cinnamaldehyde are not substrates [Eaton 2000]; o-tolualdehyde + pyruvate -> (3E)-4-(2-methylphenyl)-2-oxobut-3-enoate + H2O [Eaton 2000]; p-tolualdehyde + pyruvate -> (3E)-4-(4-methylphenyl)-2-oxobut-3-enoate + H2O (in the reverse reaction (3E)-4-(4-methylphenyl)-2-oxobut-3-enoate is cleaved at less than 1% the rate of (3E)-4-(2-hydroxyphenyl)-2-oxobut-3-enoate) [Eaton 2000]
Substrates and products in Pseudomonas putida: phenanthrene-9-carboxaldehyde + pyruvate -> (3E)-2-oxo-4-phenanthren-9-ylbut-3-enoate + H2O [Eaton 2000]; phthalaldehyde + pyruvate -> (3E)-4-(2-formylphenyl)-2-oxobut-3-enoate + H2O [Eaton 2000]
Cofactors in Pseudomonas putida: no cofactor required [Eaton 1992]
Inhibitors (-) in Pseudomonas putida: not sensitive to 5 mM EDTA [Eaton 1992]
Specific activity in Pseudomonas putida: 1.55 µmol/min/mg (recombinant enzyme) [Eaton 1992]
Subunits in Pseudomonas putida: x * 36640, calculated from sequence [R. W. 1994]
Molecular weight in Pseudomonas putida: 36640 Da (x * 36640, calculated from sequence) [R. W. 1994]
pI in Pseudomonas putida: 5.4 (calculated from sequence) [R. W. 1994]
Cloning in Pseudomonas putida: expression in Escherichia coli [Eaton 1992]
Names used in Pseudomonas putida: tHBPA hydratase-aldolase [Eaton 1992, Eaton 2000]; o-tHBPA hydratase-aldolase [Eaton 2000]; trans-o-hydroxybenzylidenepyruvate hydratase-aldolase [R. W. 1994]

Protein in Sphingobium xenophagum: BN6 [Kuhm 1993, Stolz 1999]; nsaE (Q9X9Q6) (BN6) [Keck 2006]
Natural substrates and products in Sphingobium xenophagum: (3E)-4-(2-hydroxyphenyl)-2-oxobut-3-enoate + H2O -> salicylaldehyde + pyruvate (this reaction is part of the degradative pathways for naphthalene and naphthalenesulfonates by bacteria) [Kuhm 1993]; (E)-2'-hydroxybenzylidenepyruvate + H2O -> salicylaldehyde + pyruvate (involved in metabolism of naphthalene to salicylate) [Stolz 1999]
Substrates and products in Sphingobium xenophagum: (3E)-4-(2,4-dihydroxyphenyl)-2-oxobut-3-enoate + H2O -> 2,4-dihydroxybenzaldehyde + pyruvate [Kuhm 1993]; (3E)-4-(2,6-dihydroxyphenyl)-2-oxobut-3-enoate + H2O -> 2,6-dihydroxybenzaldehyde + pyruvate [Kuhm 1993]; (3E)-4-(2-hydroxyphenyl)-2-oxobut-3-enoate + H2O -> salicylaldehyde + pyruvate (i.e. 2'-hydroxybenzylidinepyruvate, i.e. 2'-hydroxybenzalpyruvate, i.e. trans-O-hydroxybenzylidenepyruvate, intermediate formation of a stable Schiff base between enzyme and substrate; product: salicylaldehyde i.e. 2-hydroxybenzaldehyde) [Kuhm 1993]; benzylidenepyruvate + H2O -> benzaldehyde + pyruvate (with 1% of the activity found with (E)-2'-hydroxybenzylidinepyruvate) [Kuhm 1993]; no activity with: benzylideneacetone and cinnamic acid [Kuhm 1993]
Inhibitors (-) in Sphingobium xenophagum: 2-hydroxy-6-oxo-6-phenylhexa-2,4-dienoate [Kuhm 1993]; no inhibition: benzylideneacetone, cinnamic acid [Kuhm 1993]; p-chloromercuribenzoate (enzyme is partially reactivated by addition of dithiothreitol) [Kuhm 1993]; Salicylaldehyde [Kuhm 1993]; sodium borhydride [Kuhm 1993]
Ki in Sphingobium xenophagum: 0.013 mM for 2-hydroxy-6-oxo-6-phenylhexa-2,4-dienoate (pH 7.0) [Kuhm 1993]
KM in Sphingobium xenophagum: 0.006 mM for (3E)-4-(2,6-dihydroxyphenyl)-2-oxobut-3-enoate (pH 7.0) [Kuhm 1993]; 0.015 mM for (3E)-4-(2,4-dihydroxyphenyl)-2-oxobut-3-enoate (pH 7.0) [Kuhm 1993]; 0.017 mM for (3E)-4-(2-hydroxyphenyl)-2-oxobut-3-enoate (pH 7.0) [Kuhm 1993]; 0.4 mM for benzylidenepyruvate (pH 7.0) [Kuhm 1993]
Specific activity in Sphingobium xenophagum: 23.67 µmol/min/mg [Kuhm 1993]
Subunits in Sphingobium xenophagum: trimer (3 * 38500, SDS-PAGE) [Kuhm 1993]
Molecular weight in Sphingobium xenophagum: 38500 Da (3 * 38500, SDS-PAGE) [Kuhm 1993]; 120000 Da (gel filtration) [Kuhm 1993]
pH optimum in Sphingobium xenophagum: 8 (in Tris/HCl or Na/K-phosphate buffer) [Kuhm 1993]
pH range in Sphingobium xenophagum: 6-9 (more than 80% of the maximal activity at pH 6.0 and pH 9.0, pH 5.0: 18% of maximal activity, pH 10.0: 14% of maximal activity) [Kuhm 1993]
Stability in Sphingobium xenophagum: -16°C, 4°C or 20°C, the enzyme is very stable in cell free extracts, after a 1-week incubation (protein concentration: 2.6 mg/ml) in Na/K-phosphate buffer (pH 7.3, 50 mM) the initial enzyme activity is completely recovered [Kuhm 1993]
Cloning in Sphingobium xenophagum: a gene cluster is identified on the plasmid pBN6 which codes for several enzymes participating in the degradative pathway for naphthalenesulfonates. A DNA fragment of 16915 bp is sequenced which contains 17 ORFs. The genes encoding the 1,2-dihydroxynaphthalene dioxygenase, 2-hydroxychromene-2-carboxylate isomerase, and 2'-hydroxybenzalpyruvate aldolase of the naphthalenesulfonate pathway are identified on the DNA fragment and the encoded proteins are heterologously expressed in Escherichia coli [Keck 2006]
Names used in Sphingobium xenophagum: 2'-hydroxybenzalpyruvate aldolase [Kuhm 1993, Keck 2006]; nsaE [Keck 2006]

Protein in Sphingomonas paucimobilis: formerly Pseudomonas sp. TA-2 [Ohmoto 2000]
Substrates and products in Sphingomonas paucimobilis: (3E)-4-(2-hydroxyphenyl)-2-oxobut-3-enoate + H2O -> salicylaldehyde + pyruvate (i.e. 2'-hydroxybenzylidinepyruvate, i.e. 2'-hydroxybenzalpyruvate) [Ohmoto 2000]
Inhibitors (-) in Sphingomonas paucimobilis: Hg2+ (1 mM, 40% inhibition of fHBP HA B) [Ohmoto 2000]; no inhibition: monoiodoacetic acid, N-ethylmaleimide, PCMB, diisopropyl fluorophosphate, phenylmethanesulfonyl fluoride, EDTA, NaN3, KCN, o-phenanthroline, 2,2'-bipyridine, Fe2+, Fe3+, Mg2+, Mn2+, Co2+, Ca2+, Zn2+, Cd2+, Cu2+, Ni2+, EDTA, o-phenanthroline, 2'-bipyridine, KCN [Ohmoto 2000]; NEM (1 mM, 30 min, 25°C, 35% inhibition of fHBP HA B, more than 85% of the initial activity of fHBP HA A remains) [Ohmoto 2000]; PCMB (1 mM, 30 min, 25°C, complete inhibition of fHBP HA B, more than 85% of the initial activity of fHBP HA A remains) [Ohmoto 2000]
KM in Sphingomonas paucimobilis: 0.003 mM for (3E)-4-(2-hydroxyphenyl)-2-oxobut-3-enoate (30°C, pH 8.1, enzyme form fHBP HA A) [Ohmoto 2000]; 0.009 mM for (3E)-4-(2-hydroxyphenyl)-2-oxobut-3-enoate (30°C, pH 8.1, enzyme form fHBP HA B) [Ohmoto 2000]
Specific activity in Sphingomonas paucimobilis: 7.7 µmol/min/mg (enzyme form fHBP HA B) [Ohmoto 2000]; 11 µmol/min/mg (enzyme form fHBP HA A) [Ohmoto 2000]
Subunits in Sphingomonas paucimobilis: trimer (3 * 37200, enzyme form fHBP HA B, SDS-PAGE) [Ohmoto 2000]; trimer (3 * 37600, enzyme form fHBP HA A, SDS-PAGE) [Ohmoto 2000]
Molecular weight in Sphingomonas paucimobilis: 37200 Da (3 * 37200, enzyme form fHBP HA B, SDS-PAGE) [Ohmoto 2000]; 37600 Da (3 * 37600, enzyme form fHBP HA A, SDS-PAGE) [Ohmoto 2000]; 104000 Da (enzyme form fHBP HA B, ultracentrifugation) [Ohmoto 2000]; 116000 Da (enzyme form fHBP HA A, ultracentrifugation) [Ohmoto 2000]
pH optimum in Sphingomonas paucimobilis: 9 (enzyme form fHBP HA A and enzyme form fHBP HA B) [Ohmoto 2000]
pH range in Sphingomonas paucimobilis: 6-9.5 (pH 6: about 60% of maximal activity, pH 9.5: about 80% of maximal activity, enzyme form fHBP HA A and enzyme form fHBP HA B) [Ohmoto 2000]
pI in Sphingomonas paucimobilis: 4.3 (enzyme form fHBP HA B, isoelectric focusing) [Ohmoto 2000]; 4.8 (enzyme form fHBP HA A, isoelectric focusing) [Ohmoto 2000]
pH stability in Sphingomonas paucimobilis: 6-9.3 (4°C, 20 h, enzyme form fHBP HA A is stable) [Ohmoto 2000]; 7.1-10.7 (4°C, 20 h, enzyme form fHBP HA B is stable) [Ohmoto 2000]
Thermal stability in Sphingomonas paucimobilis: 50 °C (pH 7.3, 20 mM Tris-HCl buffer, 5 min, enzyme form fHBP HA A and enzyme form fHBP HA B, stable up to) [Ohmoto 2000]; 65 °C (pH 7.3, 20 mM Tris-HCl buffer, 5 min, enzyme form fHBP HA A and enzyme form fHBP HA B, 80% loss of activity) [Ohmoto 2000]
Purification in Sphingomonas paucimobilis: presence of at least three trans-o-hydroxybenzylidenepyruvate hydratase-aldolases, purification of two typical trans-o-hydroxybenzylidenepyruvate hydratase-aldolases (fHBP HA A and fHBP HA B) [Ohmoto 2000]
Names used in Sphingomonas paucimobilis: fHBP HA A [Ohmoto 2000]; fHBP HA B [Ohmoto 2000]

Protein in Pseudomonas fluorescens: studied in [Ferrara 2011, Sello 2013]
Substrates and products in Pseudomonas fluorescens: benzaldehyde + pyruvate -> trans-benzylidenepyruvate [Ferrara 2011]; salicylaldehyde + pyruvate -> trans-o-hydroxybenzylidenepyruvate [Ferrara 2011]; 2-nitrobenzaldehyde + pyruvate -> 4-(2-nitrophenyl)-2-oxobut-3-enoate + H2O [Sello 2013]; 3-phenylpropionaldehyde + pyruvate -> 3-hydroxy-5-(2-phenylethyl)furan-2(5H)-one + H2O [Sello 2013]; 4-nitrobenzaldehyde + pyruvate -> 4-(4-nitrophenyl)-2-oxobut-3-enoate + H2O [Sello 2013]; benzaldehyde + pyruvate -> benzylidenepyruvate + H2O [Sello 2013]; cinnamaldehyde + pyruvate -> (3E,5E)-2-oxo-6-phenylhexa-3,5-dienoic acid + H2O [Sello 2013]; enzmye is strictly dependent on pyruvate as donor component. The structure of the products is highly dependent on the electronic characteristics of the aldehyde, and the formation of the furan derivatives is spontaneous during the work up procedure. No donors are: ethyl and methyl pyruvate, 2-oxobutanoic acid, acetyl acetone, and butane-2,3-dione. No acceptor components are: n-octanal, pivalaldehyde, and benzylideneacetone [Sello 2013]; phenylacetaldehyde + pyruvate -> 5-benzyl-3-hydroxyfuran-2(5H)-one + H2O [Sello 2013]; phthalaldehyde + pyruvate -> (3E)-4-(2-formylphenyl)-2-oxobut-3-enoate + H2O [Sello 2013]; salicylaldehyde + pyruvate -> trans-o-hydroxybenzylidenepyruvate + H2O [Sello 2013]; terephthalaldehyde + pyruvate -> 4-(4-hydroxy-5-oxo-2,5-dihydrofuran-2-yl)benzaldehyde + H2O (product: 25% of products) [Sello 2013]
KM in Pseudomonas fluorescens: 3.58 mM for Salicylaldehyde (at pH 7.0, 30°C) [Ferrara 2011]; 8.98 mM for benzaldehyde (at pH 7.0, 30°C) [Ferrara 2011]
Subunits in Pseudomonas fluorescens: x * 38000, His-tagged recombinant enzyme, SDS-PAGE [Ferrara 2011]
Molecular weight in Pseudomonas fluorescens: 38000 Da (x * 38000, His-tagged recombinant enzyme, SDS-PAGE) [Ferrara 2011]
pH optimum in Pseudomonas fluorescens: 7 [Ferrara 2011]
pH range in Pseudomonas fluorescens: 5.5-8.5 [Ferrara 2011]
Temperature optimum in Pseudomonas fluorescens: 40 °C (at a fixed pH of 7.0) [Ferrara 2011]
Temperature range in Pseudomonas fluorescens: 25-50 °C [Ferrara 2011]
Thermal stability in Pseudomonas fluorescens: 30-40 °C (after 30 min incubation, the decreases of the activity are 64% at 40°C and 24% at 35°C, while at 30°C, the activity remains unchanged. However, at 30°C, the decreases of the activity are 24% after 5 h and 54% after 24 h) [Ferrara 2011]
Cloning in Pseudomonas fluorescens: expressed in Escherichia coli JM109 (pVLT33-ALD) and M15 (pREP4) cells [Ferrara 2011]
Purification in Pseudomonas fluorescens: Co2+ Talon metal affinity resin column chromatography [Ferrara 2011]
Names used in Pseudomonas fluorescens: tHBP-HA [Ferrara 2011]

Protein in Sphingobium xenophagum BN6: BN6 [Kuhm 1993, Stolz 1999]; nsaE (Q9X9Q6) (BN6) [Keck 2006]
Natural substrates and products in Sphingobium xenophagum BN6: (3E)-4-(2-hydroxyphenyl)-2-oxobut-3-enoate + H2O -> salicylaldehyde + pyruvate (this reaction is part of the degradative pathways for naphthalene and naphthalenesulfonates by bacteria) [Kuhm 1993]; (E)-2'-hydroxybenzylidenepyruvate + H2O -> salicylaldehyde + pyruvate (involved in metabolism of naphthalene to salicylate) [Stolz 1999]
Substrates and products in Sphingobium xenophagum BN6: (3E)-4-(2,4-dihydroxyphenyl)-2-oxobut-3-enoate + H2O -> 2,4-dihydroxybenzaldehyde + pyruvate [Kuhm 1993]; (3E)-4-(2,6-dihydroxyphenyl)-2-oxobut-3-enoate + H2O -> 2,6-dihydroxybenzaldehyde + pyruvate [Kuhm 1993]; (3E)-4-(2-hydroxyphenyl)-2-oxobut-3-enoate + H2O -> salicylaldehyde + pyruvate (i.e. 2'-hydroxybenzylidinepyruvate, i.e. 2'-hydroxybenzalpyruvate, i.e. trans-O-hydroxybenzylidenepyruvate, intermediate formation of a stable Schiff base between enzyme and substrate; product: salicylaldehyde i.e. 2-hydroxybenzaldehyde) [Kuhm 1993]; no activity with: benzylideneacetone and cinnamic acid [Kuhm 1993]

Protein in Pseudomonas fluorescens N3: studied in [Ferrara 2011, Sello 2013]
Substrates and products in Pseudomonas fluorescens N3: benzaldehyde + pyruvate -> trans-benzylidenepyruvate [Ferrara 2011]; salicylaldehyde + pyruvate -> trans-o-hydroxybenzylidenepyruvate [Ferrara 2011]; 2-nitrobenzaldehyde + pyruvate -> 4-(2-nitrophenyl)-2-oxobut-3-enoate + H2O [Sello 2013]; 3-phenylpropionaldehyde + pyruvate -> 3-hydroxy-5-(2-phenylethyl)furan-2(5H)-one + H2O [Sello 2013]; benzaldehyde + pyruvate -> benzylidenepyruvate + H2O [Sello 2013]; enzmye is strictly dependent on pyruvate as donor component. The structure of the products is highly dependent on the electronic characteristics of the aldehyde, and the formation of the furan derivatives is spontaneous during the work up procedure. No donors are: ethyl and methyl pyruvate, 2-oxobutanoic acid, acetyl acetone, and butane-2,3-dione. No acceptor components are: n-octanal, pivalaldehyde, and benzylideneacetone [Sello 2013]; phthalaldehyde + pyruvate -> (3E)-4-(2-formylphenyl)-2-oxobut-3-enoate + H2O [Sello 2013]

Protein in Pseudomonas sp.: studied in [E.A. Barnsley 1976]
Natural substrates and products in Pseudomonas sp.: (E)-2'-hydroxybenzylidenepyruvate + O2 -> salicylaldehyde + pyruvate (naphthalene metabolism) [E.A. Barnsley 1976]
Substrates and products in Pseudomonas sp.: (E)-2'-hydroxybenzylidenepyruvate + O2 -> salicylaldehyde + pyruvate [E.A. Barnsley 1976]
pH range in Pseudomonas sp.: 5-8 (the activity is independent of pH between pH 5.5 and 8.0, but above pH 8.0 activity declines rapidly) [E.A. Barnsley 1976]
pH stability in Pseudomonas sp.: 7 (the enzyme was very stable in buffer at pH 7, stored either at 0°C or frozen) [E.A. Barnsley 1976]
Purification in Pseudomonas sp.: partial [E.A. Barnsley 1976]
Names used in Pseudomonas sp.: 2'-hydroxybenzalpyruvate aldolase [E.A. Barnsley 1976]

Protein in Sphingomonas paucimobilis TA-2: formerly Pseudomonas sp. TA-2 [Ohmoto 2000]
Substrates and products in Sphingomonas paucimobilis TA-2: (3E)-4-(2-hydroxyphenyl)-2-oxobut-3-enoate + H2O -> salicylaldehyde + pyruvate (i.e. 2'-hydroxybenzylidinepyruvate, i.e. 2'-hydroxybenzalpyruvate) [Ohmoto 2000]

Protein in Celeribacter indicus / Celeribacter indicus P73T: studied in [Cao 2016]
Natural substrates and products in Celeribacter indicus / Celeribacter indicus P73T: (3E)-4-(2-hydroxyphenyl)-2-oxobut-3-enoate + H2O -> salicylaldehyde + pyruvate [Cao 2016]

References:
[Eaton 1992] Eaton, R.W.; Chapman, P.J. Bacterial metabolism of naphthalene: Construction and use of recombinant bacteria to study ring cleavage of 1,2-dihydroxynaphthalene and subsequent reactions (1992), J. Bacteriol., 174, 7542-7554.
[Eaton 2000] Eaton, R.W. trans-o-Hydroxybenzylidenepyruvate hydratase-aldolase as a biocatalyst (2000), Appl. Environ. Microbiol., 66, 2668-2672.
[E.A. Barnsley 1976] E.A. Barnsley Naphthalene metabolism by pseudomonads: The oxidation of 1,2-dihydroxynaphthalene to 2-hydroxychromene-2-carboxylic acid and the formation of 2'-hydroxybenzalpyruvate (1976), Biochem. Biophys. Res. Commun., 72, 1116-1121.
[R. W. 1994] R. W., Eaton Organization and evolution of naphthalene catabolic pathways: sequence of the DNA encoding 2-hydroxychromene-2-carboxylate isomerase and trans-o-hydroxybenzylidenepyruvate hydratase-aldolase from the NAH7 plasmid (1994), J. Bacteriol., 176, 7757-7762.
[Ohmoto 2000] Ohmoto, T.; Moriyoshi, K.; Sakai, K.; Hamada, N.; Ohe, T. Presence of two trans-o-hydroxybenzylidenepyruvate hydratase-aldolases in naphthalenesulfonate-assimilating Sphingomonas paucimobilis TA-2: comparison of some properties (2000), J. Biochem., 127, 43-49.
[Kuhm 1993] Kuhm, A.E.; Knackmuss, H.J.; Stolz, A. Purification and properties of 2'-hydroxybenzalpyruvate aldolase from a bacterium that degrades naphthalenesulfonates (1993), J. Biol. Chem., 268, 9484-9489.
[Stolz 1999] Stolz, A. Degradation of substituted naphthalenesulfonic acids by Sphingomonas xenophaga BN6 (1999), J. Ind. Microbiol. Biotechnol., 23, 391-399.
[Keck 2006] Keck, A.; Conradt, D.; Mahler, A.; Stolz, A.; Mattes, R.; Klein, J. Identification and functional analysis of the genes for naphthalenesulfonate catabolism by Sphingomonas xenophaga BN6 (2006), Microbiology, 152, 1929-1940.
[Ferrara 2011] Ferrara, S.; Mapelli, E.; Sello, G.; Di Gennaro, P. Characterization of the aldol condensation activity of the trans-o-hydroxybenzylidenepyruvate hydratase-aldolase (tHBP-HA) cloned from Pseudomonas fluorescens N3 (2011), Biochim. Biophys. Acta, 1814, 622-629.
[Sello 2013] Sello, G.; Di Gennaro, P. Aldol reactions of the trans-o-hydroxybenzylidenepyruvate hydratase-aldolase (tHBP-HA) from Pseudomonas fluorescens N3 (2013), Appl. Biochem. Biotechnol., 170, 1702-1712.
[Cao 2016] Cao, J.; Lai, Q.; Yuan, J.; Shao, Z. The phenanthrene degradation mechanism of deep sea bacterium Celeribacter indicus P73T (2016), Chin. J. Appl. Environ. Biol., 22, 703-707 .